Possible Homo sapiens genes, matched automatically to the figure's text: INA, IRF3, CGAS, TBK1
Possible Mus musculus genes, matched automatically to the figure's text: Ina, Irf3, Cgas, Tbk1, oh

Caption: Biological role of CDNs. a) Molecular activation and regulation of the cGAS‐cGAMP‐STING pathway leading to interferon activation, inflammatory response and potential cell death. b) Structure of the CDN 2’3’‐cGAMP. c) Chemical structure of the fluorescent analogue 2’3’‐cthGAMP (2).
Paper: Chemical Synthesis of the Fluorescent, Cyclic Dinucleotides cthGAMP. Simon Veth, et al. Chembiochem. 2022 Apr 20;23(8):e202200005. PMC9310808, F1
Pathway figure: Chemical Synthesis of the Fluorescent, Cyclic Dinucleotides cthGAMP
